MNXR116365: RXN-10430.c

Reaction: diphosphate + (indol-3-yl)acetyl-L-isoleucine + H(+) + AMP = (indol-3-yl)acetate + ATP + L-isoleucine
Mass and charge balanced.
Compounds:
- diphosphate (MNXM11; chebi:33019), HO7P2, charge -3, SMILES [H]OP(=O)([O-])OP(=O)([O-])[O-]
- (indol-3-yl)acetyl-L-isoleucine (MNXM18658; metacycM:CPD-11227), C16H19N2O3, charge -1, SMILES CC[C@H](C)[C@H](NC(=O)CC1=CNC2=CC=CC=C12)C(=O)[O-]
- H(+) (MNXM1; mnx:PROTON), H, charge 1, SMILES [H+]
- AMP (MNXM728294; chebi:456215), C10H12N5O7P, charge -2, SMILES NC1=NC=NC2=C1N=CN2[C@@H]1O[C@H](COP(=O)([O-])[O-])[C@@H](O)[C@H]1O
- (indol-3-yl)acetate (MNXM383; chebi:30854), C10H8NO2, charge -1, SMILES O=C([O-])CC1=CNC2=C1C=CC=C2
- ATP (MNXM3; chebi:30616), C10H12N5O13P3, charge -4, SMILES NC1=NC=NC2=C1N=CN2[C@@H]1O[C@H](COP(=O)([O-])OP(=O)([O-])OP(=O)([O-])[O-])[C@@H](O)[C@H]1O
- L-isoleucine (MNXM728337; chebi:58045), C6H13NO2, charge 0, SMILES CC[C@H](C)[C@H]([NH3+])C(=O)[O-]
EC numbers: 6.3; 6.3.-.-

The same reaction in each source database:
- MetaCyc RXN-10430: (indol-3-yl)acetate + L-isoleucine + ATP => H+ + (indol-3-yl)acetyl-L-isoleucine + AMP + diphosphate
- ModelSEED rxn20904 (RXN-10430.c): ATP + L-Isoleucine + Indoleacetate = PPi + AMP + 2 H+ + IAA-Ile
